Pathway figure: Molecular Mechanisms of Apoptosis Induction and Its Regulation by Fatty Acids in Pancreatic Beta-Cells
Paper: Molecular Mechanisms of Apoptosis Induction and Its Regulation by Fatty Acids in Pancreatic β-Cells. Jan Šrámek, et al. Int J Mol Sci. 2021 Apr;22(8):4285. PMC8074590, F3
Candidate Homo sapiens genes, from OCR of the figure and alias matching: AIMP2, MAPK3, MAPK1, AKT1, AKT2, AKT3, MAPK11, MAPK12, MAPK13, MAPK14, MAPK8, MAPK9, MAPK10, CRK, GRAP2, AHSA1, POLDIP2

Caption: Suggested signalling pathway cross talks during apoptosis induction by saturated fatty acids in pancreatic β-cells. Dashed lines show a relationship well proved only in other cell types.
